OR10AD1 (olfactory receptor, family 10, subfamily AD, member 1)
Signalling relations curated in SPIKE. Organism: Homo sapiens.

- Member of: Olfactory receptors-F10 (family)